Text mining of the figure suggests these Homo sapiens genes: VLDLR, LDLR, TLR7, TLR9, JAK2, IRF7, FASN, ABCG1, IL6, ABCA1, TNF

Caption: Activation of the LXR pathway by “physiological” oxidized cholesterol derivatives (oxysterols) or synthetic LXR agonists induces the decrease of PDC intracellular cholesterol content by stimulating cholesterol efflux through ABCA1 cholesterol transporter, inhibiting cholesterol entry by decreasing LDL or VLDL receptor (LDLR and VLDLR, respectively) expression and inhibiting de novo cholesterol biosynthesis (also known as the mevalonate pathway). Cholesterol efflux via ABCA1 requires cholesterol acceptors, such as APOA1, and immature HDL (HDL2/3) to generate mature HDL that transport cholesterol towards the liver. Activation of this LXR pathway inhibits TLR7-induced NF-κB activation and phosphorylation of STAT5 and Akt in response to IL-3 stimulation (green font and green arrows). Inhibition of cholesterol biosynthesis by statins (violet font and arrows) inhibits TLR7/9-induced IRF7 translocation in the nucleus, as well as phosphorylation of p38 kinase, and consequently the production of type I IFN. For more details and abbreviations, please refer to the main text.
Paper: Recent insights into the implications of metabolism in plasmacytoid dendritic cell innate functions: Potential ways to control these functions. Philippe Saas, et al. F1000Res. 2017;6:456. PMC5437952, Figure 3
Pathway figure: Cholesterol metabolism controls plasmacytoid dendritic cell (PDC) innate functions
